CLEC14A-human-angiogenesis
Organism: Homo sapiens
Type: Gene Ontology causal activity model

Steps, upstream to downstream:
1. extracellular matrix protein binding, enabled by CLEC14A [PMID 25745997]
   input: MMRN2 [PMID 25745997]
   occurs in: external side of plasma membrane (part of endothelial tip cell) [PMID 25745997]
   part of: cell migration involved in sprouting angiogenesis [PMID 25745997]

2. protein binding, enabled by MMRN2 [PMID 25745997]
   input: CLEC14A [PMID 25745997]
   occurs in: extracellular matrix [PMID 25745997]
   part of: cell migration involved in sprouting angiogenesis [PMID 25745997]

3. vascular endothelial growth factor signaling pathway
   occurs in: blood vessel endothelial cell [PMID 25745997]
   positively regulates (+) step 4 (cell migration involved in sprouting angiogenesis) [PMID 25745997]

4. cell migration involved in sprouting angiogenesis
   results in movement of: endothelial tip cell [PMID 25745997]

Gene products: CLEC14A, MMRN2